Reprogramming of glucose transport and glucose metabolism in renal cancer
Metabolic Reprogramming in Renal Cancer: Events of a Metabolic Disease. Samik Chakraborty, et al. Biochim Biophys Acta Rev Cancer. ;1876(1):188559-188559. PMC8349779, F1

Glucose metabolism is comprised of glycolysis and pentose phosphate pathway (PPP) in the cytoplasm and TCA cycle in the mitochondria. Both glycolysis and PPP are upregulated in renal cell carcinoma (RCC). Glucose, transported in to the cells by GLUT and SGLT transporters, undergoes glycolysis to generate pyruvate which then goes through TCA cycle to generate ATP. In cancer cells, the flux of pyruvate entering TCA cycle decreases and the majority of pyruvate undergoes lactic acid fermentation for the rapid production of ATP. The MCT family of lactate transporters are upregulated in cancer cells, leading to increased efflux of lactate; and lactate accumulation results in an immunosuppressive extracellular environment. In cancer cells, increased PPP supplies the ribose sugar for the nucleotide synthesis necessary for rapidly growing cells. The oncogenes like HIF, AKT, STAT3 and EZH2 are known to influence the glucose transport and metabolism at multiple steps in RCC cells. The metabolites are depicted by squares and enzymes or transporters are denoted by ovals. Green arrows: Increase in activity, Red arrows: Decrease in activity. Abbreviations: ALDO, aldolase; ENO, enolase; EZH2, Enhancer of zeste homolog 2; FBP1, fructose-1-bisphophatase; Fructose-1,6-BP, fructose 1,6-bisphosphate; Fructose-6-P, fructose 6-phosphate; Glyceraldehyde-3-P, glyceraldehyde-3-phosphate; GAPDH, glyceraldehyde-3-phosphate dehydrogenase; GPI, glucose-6-phosphate isomerase; Glyceraldehyde-3-P, glyceraldehyde 3-phosphate; HK, hexokinase; LDH, lactate dehydrogenase; PC, pyruvate carboxylase; PDH, pyruvate dehydrogenase; PDK1, pyruvate dehydrogenase kinase; P-Enolpyruvate, phosphoenolpyruvate; PFK, phosphofructokinase; PGK, phosphoglycerate kinase; PGM, phosphoglycerate mutase; R5P, ribose-5-phosphate; TKT, transketolase; TPI, triosephosphate isomerase; 1,3-BP-Glycerate, 1,3-bisphospho-D-glycerate; GLUT1, glucose transporter-1; 2-P-Glycerate, 2-phosphoglycerate; 3-P-Glycerate, 3-phosphoglycerate; 6-P-Gluconolactone, 6-phosphoglucono-d-lactone; 6-P-Gluconate, 6-phosphogluconate; 6PGD, 6-phosphogluconate dehydrogenase; G6PD; glucose- 6-phosphate dehydrogenase; HIF, hypoxia inducible factor; MCT1, Monocarboxylate transporter 1; MCT4, Monocarboxylate transporter 4; SGLT2, sodium-glucose cotransporter 2; STAT3, Signal transducer and activator of transcription 3.

Automatic matches of the figure's words to Homo sapiens gene names (unchecked): PC, G6PD, EZH2, STAT3, PDK1, TKT
Automatic matches of the figure's words to Mus musculus gene names (unchecked): mct1, pc, Ezh2, Stat3, Pdk1, Tkt
